Predicted human protein complexes, hu.MAP 2.0, confidence level 5 of 5 (1 is the highest)

Complex 00483: PLXNA3, KNTC1, MLH1, PMS2, PMS1
Complex 00486: PLEKHF2, CCDC88C, MAPRE2, MCM7, MCM4
Complex 00491: ZSCAN21, PTPN23, GAREM1, GRAP2, DDHD2, GAB2, GAB1, TGM4
Complex 00494: FKBP9, TCF20
Complex 00495: KANSL3, KANSL2, KANSL1, PHF20, MCRS1, KAT8, DUS2
Complex 00500: IL17RA, NR3C1
Complex 00501: SEC16A, AKAP8L
Complex 00507: C2orf48, PCDH7
Complex 00513: ZNF284, ZNF223, ZNF714
Complex 00516: SLC22A9, SLC29A2, TMEM242, ORMDL1, ELOVL5, TRIM13, ELOVL2
Complex 00519: TAFA3, FLAD1, FUOM
Complex 00523: FBXO34, CYB5R3, CPVL, NEXN
Complex 00524: UPK3BL1, SFT2D3, BTN2A2, BTN2A1, EVA1C, TMX4
Complex 00525: ADA2, PCNP, GSS
Complex 00526: TMEM160, SCCPDH, EIF5A2, WDR12, CRIPT, USP13
Complex 00527: KRTAP13-2, NIF3L1, AVP
Complex 00529: ZBTB43, SCAF8, TAF15, HOXB6, CRTC1, TCF20, TTC23, ZIC2, RAI1, RBM6, NAGK
Complex 00534: GABARAPL1, PPP1R3C, TBC1D25, GABARAP, RWDD2A, NANOS1, NSMAF, EPM2A, STBD1, GYS1, GYG1, GYG2, MID1, GYS2
Complex 00541: AHCTF1, NUP107, NUP160, NUP133, NUP85, WDR24, SEC13, NUP43, NUP37, SMPD4, SEH1L, NUP98, SESN2, MIOS, AAAS
Complex 00547: H2AC21, MMS22L, H2BC17, H2BC5, RSF1, H2AX, H3-2
Complex 00549: CRELD1, PARP16
Complex 00550: UBE2Q1, CCNB1, PPIL4, PARP1
Complex 00555: UBE2L6, HERC6
Complex 00558: PRRC2C, PRRC2B, CTTN
Complex 00564: LRRC27, HMOX1
Complex 00565: MIS18BP1, CCDC170, CFAP184, MIS18A
Complex 00566: RPS6KA2, RPS6KA1, RPS6KA3, RABEPK, OBSL1, MISP
Complex 00569: DNAJB6, BRCA2, SYNRG, MLF1
Complex 00571: TFDP2, E2F2, E2F1
Complex 00573: FAM98B, ARB2A, EFL1
Complex 00577: TNFAIP8L2, GCLC, NPTN
Complex 00579: CCDC68, FYCO1
Complex 00588: TIMM8B, TIMM8A, TIMM13, BANF1, STPG3, VPS36, PDYN
Complex 00592: C1QTNF2, EGLN2
Complex 00593: CCDC184, E2F5, GGA1
Complex 00602: TCP11L1, TUBB2B, TUBB4A, TUBB2A, TUBA4A, TUBB3, TUBB6, CAPS, ARL2, EML2, EML6
Complex 00603: SNX16, KIF6
Complex 00606: CCDC9B, THOC1, CAAP1
Complex 00609: CDC14A, SAMHD1, FARSA, MTCL2
Complex 00615: DNAJC21, C8orf82, MRPS11, MRPS27, WDTC1, DCAF5, NOA1